Pathway figure: Molecular Tools: Structures of Cu-DPPZ-Py + and Cu-DPPZ-Ph, and the Mechanism by Which Cuproptosis Triggers Mitochondrial DNA (mtDNA) Release to Activate Immunity Through the cGAS-STING Pathway
Paper: Nanomedicine leverages cuproptosis-mediated cGAS-STING activation to enhance antitumor immunity. Chunfei Li, et al. J Nanobiotechnology. 2026;24(NA). PMC13020109, F15
Possible Homo sapiens genes, matched automatically to the figure's text: DLAT, FES, CGAS, IRF3

Caption: Schematic Illustration of Molecular Tools: Structures of Cu-DPPZ-Py + and Cu-DPPZ-Ph, and the Mechanism by Which Cuproptosis Triggers Mitochondrial DNA (mtDNA) Release to Activate Immunity Through the cGAS-STING Pathway. Mitochondria-targeted Cu-DPPZ-Py⁺ induces cuproptosis, leading to mtDNA release into the cytoplasm. This released mtDNA activates the cGAS-STING innate immune pathway, distinct from the immunosuppressive apoptosis triggered by Cu-DPPZ-Ph
